(S)-2-Methylbutanoyl-CoA (cpd19174) in ModelSEED biochemistry

formula C26H40N7O17P3S, charge -4, mass 851.0; SMILES CC[C@H](C)C(=O)SCCNC(=O)CCNC(=O)[C@H](O)C(C)(C)COP(=O)([O-])OP(=O)([O-])OC[C@H]1O[C@@H](n2cnc3c(N)ncnc32)[C@H](O)[C@@H]1OP(=O)([O-])[O-]; InChIKey LYNVNYDEQMMNMZ-JRQZLUQRSA-J

KEGG C15980; BiGG 2mbcoa

Formed in:
- NAD + CoA + 3MOP <=> NADH + CO2 + (S)-2-Methylbutanoyl-CoA (rxn39381)
- CoA + 3MOP + 2 Oxidizedferredoxin <=> CO2 + H+ + 2 Reducedferredoxin + (S)-2-Methylbutanoyl-CoA (rxn39909)
Consumed in:
- A + (S)-2-Methylbutanoyl-CoA <=> Tiglyl-CoA + AH2 (rxn39382)
- Enzyme N6-(dihydrolipoyl)lysine + (S)-2-Methylbutanoyl-CoA <=> CoA + S-(2-Methylbutanoyl)-dihydrolipoamide-E (rxn39383)
- (S)-2-Methylbutanoyl-CoA <=> Branched chain fatty acid (rxn39384)